MNXR187586: reaction in the MetaNetX namespace

Reaction: N(4)-(alpha-D-Man-(1->3)-[alpha-D-Man-(1->3)-[alpha-D-Man-(1->6)]-alpha-D-Man-(1->6)]-beta-D-Man-(1->4)-beta-D-GlcNAc-(1->4)-beta-D-GlcNAc)-L-Asn residue + beta-D-mannose = N(4)-(alpha-D-Man-(1->2)-alpha-D-Man-(1->3)-[alpha-D-Man-(1->3)-[alpha-D-Man-(1->6)]-alpha-D-Man-(1->6)]-beta-D-Man-(1->4)-beta-D-GlcNAc-(1->4)-beta-D-GlcNAc)-L-Asn residue + H2O
Mass and charge balanced.
Compounds:
- N(4)-(alpha-D-Man-(1->3)-[alpha-D-Man-(1->3)-[alpha-D-Man-(1->6)]-alpha-D-Man-(1->6)]-beta-D-Man-(1->4)-beta-D-GlcNAc-(1->4)-beta-D-GlcNAc)-L-Asn residue (MNXM698; chebi:59087), C50H82N4O37*2, charge 0, SMILES [*]N[C@@H](CC(=O)N[C@@H]1O[C@H](CO)[C@@H](O[C@@H]2O[C@H](CO)[C@@H](O[C@@H]3O[C@H](CO[C@H]4O[C@H](CO[C@H]5O[C@H](CO)[C@@H](O)[C@H](O)[C@@H]5O)[C@@H](O)[C@H](O[C@H]5O[C@H](CO)[C@@H](O)[C@H](O)[C@@H]5O)[C@@H]4O)[C@@H](O)[C@H](O[C@H]4O[C@H](CO)[C@@H](O)[C@H](O)[C@@H]4O)[C@@H]3O)[C@H](O)[C@H]2NC(C)=O)[C@H](O)[C@H]1NC(C)=O)C([*])=O
- beta-D-mannose (MNXM731842; chebi:28563), C6H12O6, charge 0, SMILES OC[C@H]1O[C@@H](O)[C@@H](O)[C@@H](O)[C@@H]1O
- N(4)-(alpha-D-Man-(1->2)-alpha-D-Man-(1->3)-[alpha-D-Man-(1->3)-[alpha-D-Man-(1->6)]-alpha-D-Man-(1->6)]-beta-D-Man-(1->4)-beta-D-GlcNAc-(1->4)-beta-D-GlcNAc)-L-Asn residue (MNXM742298; chebi:139500), C56H92N4O42*2, charge 0, SMILES [*]N[C@@H](CC(=O)N[C@@H]1O[C@H](CO)[C@@H](O[C@@H]2O[C@H](CO)[C@@H](O[C@@H]3O[C@H](CO[C@H]4O[C@H](CO[C@H]5O[C@H](CO)[C@@H](O)[C@H](O)[C@@H]5O)[C@@H](O)[C@H](O[C@H]5O[C@H](CO)[C@@H](O)[C@H](O)[C@@H]5O)[C@@H]4O)[C@@H](O)[C@H](O[C@H]4O[C@H](CO)[C@@H](O)[C@H](O)[C@@H]4O[C@H]4O[C@H](CO)[C@@H](O)[C@H](O)[C@@H]4O)[C@@H]3O)[C@H](O)[C@H]2NC(C)=O)[C@H](O)[C@H]1NC(C)=O)C([*])=O
- H2O (WATER; mnx:WATER), H2O, charge 0, SMILES [H]O[H]

The same reaction in each source database:
- MetaCyc RXN-18918: Man6(GlcNAc)2-[protein] (isomer 6A1,2,3) + H2O => Man5(GlcNAc)2-[protein] (isomer 5A1,2) + beta-D-mannopyranose
- ModelSEED rxn47694: H2O + Man6GlcNAc2-protein-A123 = beta-D-Mannose + Mannosyl5-N-Glycans
